L-lysine biosynthesis via DAP pathway in Corynebacterium jeikeium (strain K411)

Class: Amino-acid biosynthesis

Sub-pathway: (S)-tetrahydrodipicolinate from L-aspartate
Step 3 of 4: 4-hydroxy-tetrahydrodipicolinate synthase, gene dapA (jk1129), UniProt Q4JV64, EC 4.3.3.7
  L-aspartate 4-semialdehyde + pyruvate = (2S,4S)-4-hydroxy-2,3,4,5-tetrahydrodipicolinate + H2O + H(+) [RHEA:34171]
  Location: Cytoplasm
  Evidence for the pathway: by sequence model
Step 4 of 4: 4-hydroxy-tetrahydrodipicolinate reductase, gene dapB (jk1131), UniProt Q4JV62, EC 1.17.1.8
  (S)-2,3,4,5-tetrahydrodipicolinate + NAD(+) + H2O = (2S,4S)-4-hydroxy-2,3,4,5-tetrahydrodipicolinate + NADH + H(+) [RHEA:35323]
  (S)-2,3,4,5-tetrahydrodipicolinate + NADP(+) + H2O = (2S,4S)-4-hydroxy-2,3,4,5-tetrahydrodipicolinate + NADPH + H(+) [RHEA:35331]
  Location: Cytoplasm
  Evidence for the pathway: by sequence model
